Caption: The proposed mechanism of 20‐HETE–induced alterations of mitochondrial dynamics in neurons. 20‐HETE is synthesized from AA by CYP4A, which is inhibited by HET0016. The altered mitochondrial dynamics induced by 20‐HETE activate oxidative stress and subsequently result in neuronal apoptosis mediated by inhibition of the SIRT1/PGC‐1α signalling pathway
Paper: 20‐HETE synthesis inhibition attenuates traumatic brain injury–induced mitochondrial dysfunction and neuronal apoptosis via the SIRT1/PGC‐1α pathway: A translational study. Wenxing Cui, et al. Cell Prolif. 2021 Feb;54(2):e12964. PMC7848954, F9
Pathway figure: Proposed mechanism of 20‐HETE–induced alterations of mitochondrial dynamics in neurons
